MNXR122062: RXN-7857.c

Reaction: Delta(9)-tetrahydrocannabinolate (MNXM13309) + H(+) (MNXM1) = CO2 (MNXM13) + Delta(9)-tetrahydrocannabinol (MNXM51614)
Mass and charge balanced.
Compounds:
- Delta(9)-tetrahydrocannabinolate (MNXM13309; chebi:66963), C22H29O4, charge -1, SMILES CCCCCC1=CC2=C(C(O)=C1C(=O)[O-])[C@@H]1C=C(C)CC[C@H]1C(C)(C)O2
- H(+) (MNXM1; mnx:PROTON), H, charge 1, SMILES [H+]
- CO2 (MNXM13; chebi:16526), CO2, charge 0, SMILES O=C=O
- Delta(9)-tetrahydrocannabinol (MNXM51614; chebi:66964), C21H30O2, charge 0, SMILES CCCCCC1=CC2=C(C(O)=C1)[C@@H]1C=C(C)CC[C@H]1C(C)(C)O2

The same reaction in each source database:
- KEGG R12102: Delta9-Tetrahydrocannabinolate <=> Dronabinol + CO2
- MetaCyc RXN-7857: H+ + Delta9-tetrahydrocannabinolate => Delta9-tetrahydrocannabinol + CO2
- Rhea 34139: Delta(9)-tetrahydrocannabinolate + H(+) = Delta(9)-tetrahydrocannabinol + CO2
- ModelSEED rxn24482 (RXN-7857.c): H+ + 1-hydroxy-6,6,9-trimethyl-3-pentyl-6a,7,8,10a-tetrahydro-6H-benzo[c]chromene-2-carboxylic acid = CO2 + Dronabinol
